Ppp2r2a (MGI:MGI:1919228)
Organism: Mus musculus
Type: Gene Ontology causal activity model

Annotated activities:
- Ppp2r2a acts causally upstream of or within response to morphine [mutant phenotype: PMID 16102737]